MNXR171102: reaction in the MetaNetX namespace

Reaction: H(+) (MNXM1) + NADPH (MNXM738702) + (2E,6Z)-nona-2,6-dienal (MNXM7924) = NADP(+) (MNXM5) + (2E,6Z)-nona-2,6-dien-1-ol (MNXM746773)
Mass and charge balanced.

The same reaction in each source database:
- Rhea 58368: (2E,6Z)-nona-2,6-dien-1-ol + NADP(+) = (2E,6Z)-nona-2,6-dienal + NADPH + H(+)
